Organism: Homo sapiens
Source: PhosphoSitePlus regulatory sites

Modified sites with a known effect (5):
- Y464 phosphorylation: SREYDQLyEEYTRTS | domain PI3K_P85_iSH2 | function: activity, induced; molecular association, regulation; intracellular localization; phosphorylation | process: cell cycle regulation; carcinogenesis, induced; carcinogenesis, inhibited; cell growth, induced; cell motility, induced; transcription, altered; signaling pathway regulation | protein binding: KPNA1 (induced) | PMID 24634221; 26411363; 34380633; 34785213; 36857183
- Y467 phosphorylation: YDQLYEEyTRTSQEL | domain PI3K_P85_iSH2 | process: carcinogenesis, induced; apoptosis, inhibited | PMID 35154579
- K541 sumoylation: EIHESRTkLEQQLRA | domain PI3K_P85_iSH2 | function: phosphorylation | process: carcinogenesis, inhibited; signaling pathway regulation | note: sumolation inhibits PI3KR2 phosphorylation, regulates PI3K pathway activation | PMID 26411363
- K598 sumoylation: INEWLGIkNETEDQY | function: phosphorylation | process: carcinogenesis, inhibited; signaling pathway regulation | note: sumolation inhibits PI3KR2 phosphorylation, regulates PI3K pathway activation | PMID 26411363
- Y655 phosphorylation: ESSQRGCyACSVVVD | domain SH2 | function: protein stabilization; molecular association, regulation | process: carcinogenesis, inhibited; autophagy, induced; signaling pathway regulation | protein binding: FBXL2 (disrupted) | PMID 23604317; 28915558

Protein: PIK3R2 (phosphoinositide-3-kinase regulatory subunit 2)
Protein type: Kinase, lipid; Motility/polarity/chemotaxis
UniProt: O00459
